rebeccamycin biosynthetic gene cluster from Lechevalieria aerocolonigenes (MIBiG BGC0000823)

Organism: Lechevalieria aerocolonigenes (NCBI taxon 68170)
Biosynthetic class: other ('Alkaloid')
Locus: AB071405.1
Annotation: completeness unknown, quality questionable, entry retired (Duplicate of BGC0000821).

Compounds
- rebeccamycin: C27H21Cl2N3O7, 569.0757 Da; SMILES CO[C@@H]1[C@H](O[C@H]([C@@H]([C@H]1O)O)N2C3=C(C=CC=C3Cl)C4=C5C(=C6C7=C(C(=CC=C7)Cl)NC6=C42)C(=O)NC5=O)CO; database ids pubchem:73110

Genes, in cluster order
- orf6 (BAC15748.1): Orf6
- rebG (BAC15749.1): N-glycosyl transferase RebG. predicted role: biosynthetic, additional; domains MGT
- rebO (BAC15750.1): L-amino acid oxygenase RebO
- rebD (BAC15751.1): RebD. predicted role: biosynthetic; domains indsynth
- rebC (BAC15752.1): RebC. predicted role: biosynthetic, additional
- rebP (BAC15753.1): cytochrome P-450 RebP. predicted role: biosynthetic, additional; domains p450
- rebM (BAC15754.1): RebM. predicted role: biosynthetic, additional; domain order oMT
- rebR (BAC15755.1): transcriptional activator. predicted role: regulatory
- rebF (BAC15756.1): flavin reductase. predicted role: biosynthetic, additional
- rebU (BAC15757.1): Na+/H+ antiporter. predicted role: transport
- rebH (BAC15758.1): halogenase. predicted role: biosynthetic, additional; domains Trp_halogenase

References: PMID 12617516, PMID 12619684, PMID 14763561

See also: BGC0000821